# TNF-TNFRSF1A complex

Organism: Homo sapiens
Source: CORUM
Cell line: HL60 cells
Purification: affinity chromatography technology; reverse phase chromatography
Reference: PMID 2173696

TNF-alpha (TNF) is mainly expressed by activated macrophages, and TNF-beta (LTA; Lymphotoxin-alpha) is produced by activated lymphocytes). Both TNF ligands form a trimeric complex and bind specifically to either the TNF-R1 (TNFRSF1A) or the TNF-R2 (TNFRSF1B) receptor (PMID: 1322675; 2173696; 17636564). The TNF-R2 binding affinity for TNF-alpha is 10-20-fold higher than the affinity of TNF-R1 (PMID: 9099731).

Subunits (2):
- TNFRSF1A (TNF receptor superfamily member 1A): Tumor necrosis factor receptor superfamily member 1A; 3 copies
- TNF (tumor necrosis factor): Tumor necrosis factor; 3 copies

Synonyms: TNF-alpha-TNF-R1 complex; TNF-p55 complex
Functions: tumor necrosis factor receptor superfamily complex; tumor necrosis factor receptor activity; tumor necrosis factor-mediated signaling pathway; response to tumor necrosis factor
Drugs: Infliximab (PMID: 15013927), adalimumab, golimumab (PMID: 29575262), certolizumab, and ozoralizumab are antibody variants that bind TNF and prevent its binding to the two TNF receptors TNF-R1 (TNFRSF1A) or TNF-R2 (TNFRSF1B) to block TNF signaling (PMID: 37542139; 19188093; 17636564). Etanercept, a fusion protein comprising the ectodomain of TNF-R2 and the Fc protein of a human IgG1 antibody, binds TNF, lymphotoxin alpha and lymphotoxin alpha2beta heterotrimers to block TNF signaling (PMID: 37542139; 19188093).
